Data on one enzyme class from the literature (BRENDA) (part 1 of 3)
Reaction: GTP + H2O = GDP + phosphate

Natochin, M.; Granovsky, A.E.; Artemyev, N.O. Regulation of transducin GTPase activity by human retinal RGS (1997), J. Biol. Chem., 272, 17444-17449.
Organisms: Homo sapiens
Natural substrates and products: GTP + H2O -> GDP + phosphate (intrinsic GTPase activity of transducin controls inactivation of the effector enzyme, cGMP phosphodiesterase during turnoff of the visual signal)
Activators (+): gamma-subunit of cGMP phosphodiesterase (accelerate GTP hydrolysis by transducin); RGS (retinal specific member of the RGS family accelerates GTP hydrolysis by transducin); unidentified membrane factor (accelerate GTP hydrolysis by transducin)
Source tissue: retina (outer rod segment)

Ueda, H.; Misawa, H.; Katada, T.; Ui, M.; Takagi, H.; Satoh, M. Functional reconstitution of purified Gi and Go with mue-opioid receptors in guinea pig striatal membranes pretreated with micromolar concentrations of N-ethylmaleimide (1990), J. Neurochem., 54, 841-848.
Organisms: Bos taurus, Homo sapiens, Sus scrofa
Natural substrates and products: GTP + H2O -> GDP + phosphate [Homo sapiens, Bos taurus]; GTP + H2O -> GDP + phosphate (Gi: the G protein that mediates inhibition of adenylate cyclase) [Sus scrofa]
Localisation: membrane [Homo sapiens, Bos taurus]; membrane (functional reconstitution of purified Gi and Go with mΓΌ-opioid receptors in guinea pig striatal membranes) [Sus scrofa]
Source tissue: brain [Homo sapiens, Sus scrofa, Bos taurus]

Kikkawa, S.; Takahashi, K.; Takahashi, K.; Shimada, N.; Ui, M.; Kimura, N.; Katada, T. Conversion of GDP into GTP by nucleosifde diphosphate kinase on the GTP-binding proteins (1990), J. Biol. Chem., 265, 21536-21540.
Organisms: Bos taurus
Substrates and products: GTP + H2O -> GDP + phosphate
Activators (+): NDP kinase (can transfer the gamma-phosphate of ATP directly to GDP bound to the G protein, this phosphorylation results in the activation of the signal-coupling proteins)
Localisation: membrane
Source tissue: brain

Shinozawa, T.; Uchida, S.; Martin, E.; Cafiso, D.; Hubbell, W.; Bitensky, M. Additional component required for activity and reconstitution of light-activated vertebrate photoreceptor GTPase (1980), Proc. Natl. Acad. Sci. USA, 77, 1408-1411.
Organisms: vertebrata
Natural substrates and products: GTP + H2O -> GDP + phosphate (GTPase that functions as a component of the rhodopsin-linked, light-activated phosphodiesterase system)
Activators (+): G component (can bind GTP and can support light-dependent and GTP-dependent phosphodiesterase activation); H component (MW 60000 Da, participates in the light-dependent activation of GTPase, G component requires the presence of H component for expression of GTPase activity)
Source tissue: retina (outer rod segment)

Ueda, N.; Iniguez-Lluhi, J.A.; Lee, E.; Smrcka, A.V.; Robishaw, J.D.; Gilman, A.G. G protein betagamma subunits. Simplified purification and properties of novel isoforms (1994), J. Biol. Chem., 269, 4388-4395.
Organisms: Bos taurus, Oryctolagus cuniculus
Substrates and products: GTP + H2O -> GDP + phosphate [Bos taurus, Oryctolagus cuniculus]
Inhibitors (-): betagamma subunit of the hetreotrimeric G protein (the beta and gamma subunit of G protein form tightly associated complexes, large number of possible combinations of unique beta and gamma subunits, inhibition of steady-state GTP hydrolysis catalyzed by Gsalpha, Goalpha and myristoylated rGialpha2) [Bos taurus, Oryctolagus cuniculus]
Source tissue: liver [Bos taurus, Oryctolagus cuniculus]

Bondarenko, V.A.; Desai, M.; Dua, S.; Yamazaki, M.; Amin, R.H.; Yousif, K.K.; Kinumi, T.; Ohashi, M.; Komori, N.; Matsumoto, H.; Jackson, K.W.; Hayashi, F.; Usukura, J.; Lipkin, V.M.; Yamazaki, A. Residues within the polycationic region of cGMP phosphodiesterase gamma subunit crucial for the interaction with transducin alpha subunit. Identification by endogenous ADP-ribosylation and site-directed mutagenesis (1997), J. Biol. Chem., 272, 15856-15864.
Organisms: Lithobates catesbeianus, Lithobates grylio
Substrates and products: GTP + H2O -> GDP + phosphate [Lithobates catesbeianus, Lithobates grylio]
Activators (+): gamma-subunit of cGMP phosphodiesterase (Arg33 and Arg36 in the polycationic region of the gamma-subunit of cGMP phosphodiesterase have a special function for the interaction with alpha-subunit of transducin) [Lithobates catesbeianus, Lithobates grylio]
Source tissue: retina (outer rod segment) [Lithobates catesbeianus, Lithobates grylio]

Ming, D.; Ruiz-Avila, L.; Margolskee, R.F. Characterization and solubilization of bitter-responsive receptors that couple to gustducin (1998), Proc. Natl. Acad. Sci. USA, 95, 8933-8938.
Organisms: Bos taurus
Natural substrates and products: GTP + H2O -> GDP + phosphate (taste-specific G protein, gustducin)
Substrates and products: GTP + H2O -> GDP + phosphate (conformational change induced by the exchange of GDP for GTP in transducin and gustducin)
Source tissue: tongue muscle (taste receptor cells)

Arshavsky, V.Y.; Dumke, C.L.; Zhu, Y.; Artemyev, N.O.; Skiba, N.P.; Hamm, H.E.; Bownds, M.D. Regulation of transducin GTPase activity in bovine rod outer segments (1994), J. Biol. Chem., 269, 19882-19887.
Organisms: Bos taurus
Natural substrates and products: GTP + H2O -> GDP + phosphate (photoreceptor G protein)
Activators (+): gamma-subunit of cGMP phosphodiesterase (accelerate GTP hydrolysis by transducin); gamma-subunit of cGMP phosphodiesterase (the GTPase activating epitope is located within the C-terminal third of phosphodiesterase); rhodopsin (transducin is activated by photoexcited rhodopsin which catalyzes the exchange of transducin-bound GDP for GTP and then stays active until bound GTP is hydrolyzed by the intrinsic GTPase activity)
Source tissue: retina (outer rod segment)

Rouot, B.; Brabet, P.; Homburger, V.; Toutant, M.; Bockaert, J. Go, a major brain GTP binding protein in search of a function: purification, immunological and biochemical characteristics (1987), Biochimie, 69, 339-349.
Organisms: Bos taurus, Canis lupus familiaris, Gallus gallus, Homo sapiens, Rattus norvegicus
Substrates and products: GTP + H2O -> GDP + phosphate [Gallus gallus, Homo sapiens, Rattus norvegicus, Bos taurus, Canis lupus familiaris]
Source tissue: adenohypophysis (Go-alpha subunit) [Rattus norvegicus, Bos taurus]; adipocyte (Go-alpha subunit) [Homo sapiens, Rattus norvegicus, Canis lupus familiaris]; adrenal medulla (Go-alpha subunit) [Bos taurus]; brain [Homo sapiens, Rattus norvegicus, Bos taurus]; heart (Go-alpha subunit) [Gallus gallus, Bos taurus]; liver [Bos taurus]; neurohypophysis (Go-alpha subunit) [Rattus norvegicus]; renal medulla (Go-alpha subunit) [Bos taurus]; sciatic nerve (Go-alpha subunit) [Rattus norvegicus]; superior cervical ganglion (Go-alpha subunit) [Rattus norvegicus]; trachea (Go-alpha subunit) [Bos taurus]
Subunits: alpha,beta,gamma, 1 * 39000 + ? + ?, Go protein, SDS-PAGE [Bos taurus]; alpha,beta,gamma, 1 * 45000-52000 + ? + ?, GS protein, SDS-PAGE [Bos taurus]; alpha,beta,gamma, 1 * 41000 + ? + ?, Gi protein, SDS-PAGE [Bos taurus]
Molecular weight: 39000 Da (alpha,beta,gamma, 1 * 39000 + ? + ?, Go protein, SDS-PAGE) [Bos taurus]; 41000 Da (alpha,beta,gamma, 1 * 41000 + ? + ?, Gi protein, SDS-PAGE) [Bos taurus]
Purification: Go [Bos taurus]

Wise, A.; Watson-Koken, M.A.; Rees, S.; Lee, M.; Milligan, G. Interactions of the alpha2A-adrenoceptor with multiple Gi-family G-proteins: studies with pertussis toxin-resistant G-protein mutants (1997), Biochem. J., 321, 721-728.
Organisms: Rattus norvegicus
Natural substrates and products: GTP + H2O -> GDP + phosphate (Gi1alpha, Gi2alpha and Gi3alpha are capable of preventing stimulation of adenylate cyclase by the alpha2A-adrenoceptor)
Inhibitors (-): pertussis toxin (pertussis toxin-catalysed ADP-ribosylation prevents functional contacts between G-protein-coupled receptors and the Gi-like G-proteins)
Variants: C351G (mutation of Gi1alpha or Gi3alpha, pertussis toxin-resistant mutant); C352G (mutation of Gi2alpha, pertussis toxin-resistant mutant)

Nakamura, F.; Kato, M.; Kameyama, K.; Nukada, T.; Haga, T.; Kato, H.; Takenawa, T.; Kikkawa, U. Characterization of Gq family G proteins GL1alpha(G14alpha), GL2alpha(G11alpha), and Gqalpga expressed in the baculovirus-insect cell system (1995), J. Biol. Chem., 270, 6246-6253.
Organisms: Bos taurus
Substrates and products: GTP + H2O -> GDP + phosphate (activates phosphoinositide-specific phospholipase C in the presence of aluminium fluoride)
Activators (+): muscarinic acetylcholine receptors (receptor m1 activates, no activation by receptor m2)
Specific activity: 0.722 µmol/min/mg (recombinant GL2)
Subunits: alpha,beta,gamma, 1 * 42000 + 1 * 36000 (beta1) + 1 * 8000 (gamma1), GL1 or Gq protein, SDS-PAGE; alpha,beta,gamma, 1 * 43000 + 1 * 36000, (beta1) + 1 * 8000 (gamma2), GL1 protein, SDS-PAGE; alpha,beta,gamma, 1 * 39000 + 1 * 36000 (beta1) + 1 * 80000 (gamma2), Go protein, SDS-PAGE
Molecular weight: 8000 Da (alpha,beta,gamma, 1 * 42000 + 1 * 36000 (beta1) + 1 * 8000 (gamma1), GL1 or Gq protein, SDS-PAGE); 8000 Da (alpha,beta,gamma, 1 * 43000 + 1 * 36000, (beta1) + 1 * 8000 (gamma2), GL1 protein, SDS-PAGE); 36000 Da (alpha,beta,gamma, 1 * 42000 + 1 * 36000 (beta1) + 1 * 8000 (gamma1), GL1 or Gq protein, SDS-PAGE); 36000 Da (alpha,beta,gamma, 1 * 43000 + 1 * 36000, (beta1) + 1 * 8000 (gamma2), GL1 protein, SDS-PAGE); 36000 Da (alpha,beta,gamma, 1 * 39000 + 1 * 36000 (beta1) + 1 * 80000 (gamma2), Go protein, SDS-PAGE); 39000 Da (alpha,beta,gamma, 1 * 39000 + 1 * 36000 (beta1) + 1 * 80000 (gamma2), Go protein, SDS-PAGE); 42000 Da (alpha,beta,gamma, 1 * 42000 + 1 * 36000 (beta1) + 1 * 8000 (gamma1), GL1 or Gq protein, SDS-PAGE); 43000 Da (alpha,beta,gamma, 1 * 43000 + 1 * 36000, (beta1) + 1 * 8000 (gamma2), GL1 protein, SDS-PAGE); 80000 Da (alpha,beta,gamma, 1 * 39000 + 1 * 36000 (beta1) + 1 * 80000 (gamma2), Go protein, SDS-PAGE)
Cloning: the alpha subunit of Gq family G proteins, GL1alpha(G14alpha), GL2alpha(G11alpha) and Gqalpha are expressed with G proteins beta1 and gamma2 subunits in insect cells using a baculovirus system. The trimeric forms of G proteins, GL1(GL1alphabetagamma), GL2(GL2alphabetagamma) and Gq(Gqalphabetagamma) are solubilized and purified
Purification: the alpha subunit of Gq family G proteins, GL1alpha(G14alpha), GL2alpha(G11alpha) and Gqalpha are expressed with G proteins beta1 and gamma2 subunits in insect cells using a baculovirus system. The trimeric forms of G proteins, GL1(GL1alphabetagamma), GL2(GL2alphabetagamma) and Gq(Gqalphabetagamma) are solubilized and purified

Sprang, S.R. G Protein mechanism: insights from structural analysis (1997), Annu. Rev. Biochem., 66, 639-678.
Organisms: Mammalia
Reaction and mechanism: GTP + H2O = GDP + phosphate (binding and hydrolysis of GTP triggers reciprocal conformational changes within a switch region within the catalytic domain)
Natural substrates and products: GTP + H2O -> GDP + phosphate (Galpha subunits can regulate intracellular effectors, such as adenylyl cyclase, phospholipase Cbeta, K+ and Ca+ channels, and cyclic GMP phosphodiesterase)
Substrates and products: GTP + H2O -> GDP + phosphate
Activators (+): cell-surface receptors (of the seven-transmembrane-helix class, activated by catalyzing the exchange of GDP for GTP in the guanine nucleotide-binding site of the alpha-subunit)
Inhibitors (-): betagamma subunit of the hetreotrimeric G protein (inhibits by selectively binding to and stabilization of the GDP-bound state); pertussis toxin (pertussis toxin-catalysed ADP-ribosylation prevents functional contacts between G-protein-coupled receptors and the Gi-like G-proteins)
Post-translational modification: lipoprotein (most Galpha subunits, excluding alphat, are S-palmitoylated at one or more Cys near the amino terminus, others, alphao, alphaz, alphai and alphat are N-myristoylated at Gly2 as well. Lipid modifications help bind alpha subunits to the plasma membrane, juxtaposing them to their cognate receptors and effector targets)

Berstein, G.; Blank, J.L.; Jhon, D.Y.; Exton, J.H.; Rhee, S.G.; Ross, E.M. Phospholipase C-beta1 is a GTPase-activating protein for Gq/11, its physiologic regulator (1992), Cell, 70, 411-418.
Organisms: Bos taurus
Natural substrates and products: GTP + H2O -> GDP + phosphate (Gq/11 is the physiological regulator of phospholipase C-beta1)
Substrates and products: GTP + H2O -> GDP + phosphate
Activators (+): phospholipase C-beta1 (activating protein for Gq/11, its physiologic regulator)
Source tissue: liver

Ross, B.M.; McLaughlin, M.; Roberts, M.; Milligan, G.; McCulloch, J.; Knowler, J.T. Alterations in the activity of adenylate cyclase and high affinity GTPase in Alzheimer's disease (1993), Brain Res., 622, 35-42.
Organisms: Homo sapiens
Substrates and products: GTP + H2O -> GDP + phosphate
Localisation: membrane
Source tissue: brain (the relative levels of the G-protein alpha subunits GS alpha-L, GS alpha-S, Gialpha-1, Gialpha-2 and Goalpha are unchanged in membranes prepared from Alzheimer-diseased frontal cortex or hippocampus to control brains. The activity of the G-protein associated high affinity GTPase is reduced in the frontal cortex by 25% and in the hippocampus by 27%)

Soomets, U.; Mahlapuu, R.; Tehranian, R.; Jarvet, J.; Karelson, E.; Zilmer, M.; Iverfeldt, K.; Zorko, M.; Graeslund, A.; Langel, U. Regulation of GTPase and adenylate cyclase activity by amyloid beta-peptide and its fragments in rat brain tissue (1999), Brain Res., 850, 179-188.
Organisms: Rattus norvegicus
Substrates and products: GTP + H2O -> GDP + phosphate
Activators (+): amyloid beta-peptide fragment (1-42) (stimulates GTPase activity); amyloid beta-peptide fragment (25-35) (stimulates GTPase activity)
Source tissue: brain

Antonny, B.; Otto-Bruc, A.; Chabre, M.; Vuong, T.M. GTP hydrolysis by purified alpha-subunit of transducin and its complex with the cyclic GMP phosphodiesterase inhibitor (1993), Biochemistry, 32, 8646-8653.
Organisms: Bos taurus
Substrates and products: GTP + H2O -> GDP + phosphate
Inhibitors (-): GTPase rate is unaffected when transducin alpha-subunit binds to the inhibitory gamma-subunit of cGMP phosphodiesterase, altough this binding is fast and of high affinity
kcat: 21 s-1 for GTP (alpha-subunit of transducin)
Source tissue: retina (outer rod segment)

Sauvage, C.; Rumigny, J.F.; Maitre, M. Purification and characterization of G proteins from human brain: modification of GTPase activity upon phosphorylation (1991), Mol. Cell. Biochem., 107, 65-77.
Organisms: Homo sapiens
Substrates and products: GTP + H2O -> GDP + phosphate
KM: 0.1 mM for GTP (G36 protein, unmodified); 0.85 mM for GTP (G36 protein phosphorylated by protein kinase M-like kinase)
Localisation: membrane
Source tissue: brain
Post-translational modification: side-chain modification (protein kinase K-like kinase phosphorylates G36 protein. The phosphorylation of G36 increases its Km for GTP by about 8fold without modification of Vmax. No significant modification after phosphorylation of G50 by protein kinase C or cAMP kinase)
Subunits: G36 with a MW of 36000 Da determined by SDS-PAGE can be Gialpha or Goalpha. G50 with a MW of 50000 Da determined by SDS-PAGE can be Gsalpha

Tsai, S.C.; Adamik, R.; Kanaho, Y.; Halpern, J.L.; Moss, J. Immunological and biochemical differentiation of guanyl nucleotide binding proteins: interaction of Goalpha with rhodopsin, anti-Goalpha polyclonal antibodies, and a monoclonal antibody against transducin alpha subunit and Gialpha (1987), Biochemistry, 26, 4728-4733.
Organisms: Bos taurus
Substrates and products: GTP + H2O -> GDP + phosphate
Activators (+): betagamma-subunit of transducin (from bovine retinal transducin and from rabbit liver, enhances activity of Goalpha); rhodopsin (photolyzed but not dark rhodopsin stimulates)
Source tissue: brain
Subunits: alpha,beta,gamma, 1 * 39000 + ? + ?, Go protein, SDS-PAGE; alpha, beta,gamma, 1 * 39000 + ? + ?, transducin, SDS-PAGE
Molecular weight: 39000 Da (alpha,beta,gamma, 1 * 39000 + ? + ?, Go protein, SDS-PAGE); 39000 Da (alpha, beta,gamma, 1 * 39000 + ? + ?, transducin, SDS-PAGE)

Tesmer, J.J.G.; Berman, D.M.; Gilman, A.G.; Sprang, S.R. Structure of RGS4 bound to AlF4-ûactivated Gialpha1: stabilization of the transition state for GTP hydrolysis (1997), Cell, 89, 251-261.
Organisms: Rattus norvegicus, Rattus norvegicus Gialpha1
Substrates and products: GTP + H2O -> GDP + phosphate [Rattus norvegicus, Rattus norvegicus Gialpha1]
Activators (+): RGS (stimulates) [Rattus norvegicus]
Crystal structure: RGS4 complexed with Gialpha1-Mg2+-GDP-AlF4 [Rattus norvegicus]

Neer, E.J. Heterotrimeric G proteins: organizers of transmembrane signals (1995), Cell, 80, 249-257.
Organisms: Homo sapiens, Mammalia
Natural substrates and products: GTP + H2O -> GDP + phosphate [Homo sapiens]; GTP + H2O -> GDP + phosphate (cycle of G protein activation and deactivation that transmits a signal from receptor to effector: when GDP is bound the alpha subunit associated with the betagamma subunit to form an inactive heterotrimer that binds to the receptor. Both alpha and betagamma subunits can bind to the receptor. When a chemical or physical signal stimulates the receptor, the receptor becomes activated and changes its conformation. The GDP-ligated alpha-subunit responds with a conformational change that decreases GDP affinity, so that GDP is released. Leaving GDP is replaced by GTP. Once ATP is bound, the alpha subunit assumes its activated conformation and dissociates both from the receptor and from betagamma. The activated state lasts until the GTP is hydrolyzed to GDP by the intrinsic GTPase activity of the alpha-subunit. Once GTP is cleaved to GDP, the alpha and betagamma subunits reassociate, become inactive, and return to the receptor. The free alpha and betagamma subunits each activate target effectors. Galphas and Galphaolf, stimulate adenylyl cyclase and regulate Ca2+ channels. Galphai-1, Galphai-2, Galphai-3, Galphao, Galphat-1, Galphat-2, Galphagust and Galphaz inhibit adenylyl cyclase, regulate K+ and Ca2+ channels, and activate cGMP phosphodiesterase. Galphaq, Galpha11, Galpha14, Galppha15 and Galpha16 activate phospholipase C. Galpha12 and Galpha13 regulate Na/K+ exchange. The betagamma subunit is a positive regulator of K+ channels, adenylyl cyclase, phospholipase Cbeta, phospholipase A2, phosphoinositide 3-kinase and beta-adrenergic receptor kinase) [Mammalia]
Substrates and products: GTP + H2O -> GDP + phosphate [Mammalia]
Inhibitors (-): phosducin (inhibits betagamma function in vitro) [Mammalia]
Source tissue: leukemia cell [Homo sapiens]
Post-translational modification: lipoprotein (alpha subunits alphao, alphai and alphaz are myristoylated at the N-terminal Gly, alphas and alphaq are not myristoylated. Myristoylation is necessary for membrane attachment and facilitates binding of betagamma. It is an irreversible covalent modification and does not serve a regulatory role. Some alpha subunits are palmitoylated at Cys2. Palmitoylation is reversible. Activation of the beta-adrenergic receptor leads to rapid depalmitoylation of alphas, and depalmitoylated alphas does not activate adenylyl cyclase. Depalmitoylation might be a mechanism to turn off alphas and to sensitize the cell to beta-adrenergic stimulation) [Mammalia]; side-chain modification (betagamma subunit can be phosphorylated on His residues) [Homo sapiens]; side-chain modification (subunits alphai-2 and alphaz can be phosphorylated on Ser or Thr in vivo and in vitro. Several types of subunits can be phosphorylated in vitro on Tyr residues by pp60c-src or by insulin receptor, changes in activity upon phosphorylation are modest at best) [Mammalia]
Subunits: G proteins consist of three polypeptides: an alpha subunit that binds and hydrolyzes GTP, a beta subunit and a gamma subunit. The beta and gamma subunit form a dimer that only dissociates when it is denatured and is therefore a functional monomer. Structure of the subunits [Mammalia]

Abood, M.E.; Hurley, J.B.; Pappone, M.C.; Bourne, H.R.; Stryer, L. Functional homology between signal-coupling proteins (1982), J. Biol. Chem., 257, 10540-10543.
Organisms: Bos taurus
Inhibitors (-): GTPase activity of transducin is blocked by ADP-ribosylation
Source tissue: retina (outer rod segment)

Hallbrink, M.; Holmqvist, T.; Olsson, M.; Ostenson, C.G.; Efendic, S.; Langel, U. Different domains in the third intracellular loop of the GLP-1 receptor are responsible for Galpha(s) and Galpha(i)/Galpha(o) activation (2001), Biochim. Biophys. Acta, 1546, 79-86.
Organisms: Rattus norvegicus
Activators (+): CIVIAKLKANLM amide (peptide derived from glucagon-like peptide, residues 329-340, 0.001 mM, 186% of basal GTPase activity); CIVIAKLKANLMCKTDIKCRLAK amide (peptide derived from glucagon-like peptide, residues 329-351, 0.001 mM, 595% of basal GTPase activity); CKTDIKCRLAK amide (peptide derived from glucagon-like peptide, residues 341-351, 0.001 mM, 216% of basal GTPase activity)
Localisation: membrane
Source tissue: RINm5F cell

Seo, H.S.; Jeong, J.Y.; Nahm, M.Y.; Kim, S.W.; Lee, S.Y.; Bahk, J.D. The effect of pH and various cations on the GTP hydrolysis of rice heterotrimeric G-protein alpha subunit expressed in Escherichia coli (2003), J. Biochem. Mol. Biol., 36, 196-200.
Organisms: Oryza sativa
Substrates and products: GTP + H2O -> GDP + phosphate
kcat: 0.012 s-1 for GTP (30°C, pH 5, presence of CuCl2, 2 mM); 0.144 s-1 for GTP (30°C, pH 5, presence of NiCl2, 2 mM); 0.186 s-1 for GTP (30°C, pH 5, presence of FeCl2, 2 mM); 0.486 s-1 for GTP (30°C, pH 5, presence of MnCl2, 2 mM); 0.6 s-1 for GTP (30°C, pH 6, presence of CaCl2, 2 mM); 1.14 s-1 for GTP (30°C, pH 6, presence of MgCl2, 2 mM); 1.554 s-1 for GTP (30°C, pH 4, presence of NaCl, 2 mM); 1.74 s-1 for GTP (30°C, pH 4, presence of KCl, 2 mM); 2.118 s-1 for GTP (30°C, pH 4, presence of NH4Cl, 2 mM)
pH optimum: optimum pH-value depends on kation present; 4 (in presence of NH4Cl, NaCl, KCl); 5 (in presence of CuCl2, FeCl2, MnCl2, NiCl2); 6 (in presence of CaCl2, MgCl2)

Park, I.K.; Klug, C.A.; Li, K.; Jerabek, L.; Li, L.; Nanamori, M.; Neubig, R.R.; Hood, L.; Weissman, I.L.; Clarke, M.F. Molecular cloning and characterization of a novel regulator of G-protein signaling from mouse hematopoietic stem cells (2001), J. Biol. Chem., 276, 915-923.
Organisms: Homo sapiens
Activators (+): stimulation by mouse regulator of G-protein signaling RGS18 by interaction with the alpha subunit of both Gi and Gq subfamilies, RGS18 accelerates intrinsic GTPase activity of Galphai
Source tissue: lymphocyte (Jurkat leukemic T lymphocyte cell line, clone E6-1)

Hooks, S.B.; Waldo, G.L.; Corbitt, J.; Bodor, E.T.; Krumins, A.M.; Harden, T.K. RGS6, RGS7, RGS9, and RGS11 stimulate GTPase activity of Gi family G-proteins with differential selectivity and maximal activity (2003), J. Biol. Chem., 278, 10087-10093.
Organisms: Spodoptera frugiperda
Activators (+): Carbachol (0.1 mM, in presence of regulator of G-protein signaling proteins such as RGS4, Gbeta5 with RGS6, RGS7, RGS9 or RGS11, but not carbachol alone); presence of regulator of G-protein signaling proteins such as RGS4, Gbeta5 with RGS6, RGS7, RGS9 or RGS11 stimulates GTPase activity, additional presence of 0.1 mM carbachol stimulates further
Source tissue: SF-9 cell

Zhao, J.; Wang, X. Arabidopsis phospholipase Dalpha1 interacts with the heterotrimeric G-protein alpha-subunit through a motif analogous to the DRY motif in G-protein-coupled receptors (2004), J. Biol. Chem., 279, 1794-1800.
Organisms: Arabidopsis thaliana
Activators (+): phospholipase D (coincubation of enzyme with phospholipase D in equal amounts stimulates up to 35%)
Subunits: interaction of enzyme with phospholipase Dalpha1, results stimulation of enzymic activity and inhibition of phopholipase activity

Brito, M.; Guzman, L.; Romo, X.; Soto, X.; Hinrichs, M.V.; Olate, J. S111N mutation in the helical domain of human Gs(alpha) reduces its GDP/GTP exchange rate (2002), J. Cell. Biochem., 85, 615-620.
Organisms: Homo sapiens
Variants: S111N (mutation at carboxy-terminal end of helix alpha of helical domain, decreased nucleotide exchange kinetics, impaired adenylyl cyclase activation with GTPgammaS, but normal receptor and AlF4- activation)

Masuho, I.; Itoh, M.; Itoh, H.; Saitoh, O. The mechanism of membrane-translocation of regulator of G-protein signaling (RGS) 8 induced by Galpha expression (2004), J. Neurochem., 88, 161-168.
Organisms: Rattus norvegicus
Reaction and mechanism: GTP + H2O = GDP + phosphate (mechanism of membrane translocation)
Substrates and products: membrane translocation of RGS8, a regulator of G-protein signaling, depends on interaction of RGS8 with enzyme
Source tissue: brain

Traver, S.; Splingard, A.; Gaudriault, G.; De Gunzburg, J. The RGS (regulator of G-protein signalling) and GoLoco domains of RGS14 co-operate to regulate Gi-mediated signalling (2004), Biochem. J., 379, 627-632.
Organisms: Mammalia
Natural substrates and products: GTP + H2O -> GDP + phosphate
Activators (+): RGS14 protein
Variants: E92A/N93A (RGS14 mutant); E92A/N93A/R519F (RGS14 mutant); GoLoco (RGS14 mutant); Myr-Pal-GoLoco (RGS14 mutant); Myr-Pal-GoLoco R519F (RGS14 mutant); R336L (RGS14 mutant); R519F (RGS14 mutant); RGS (RGS14 mutant); RID-GoLoco (RGS14 mutant); RID-GoLoco R336L (RGS14 mutant); RID-GoLoco R519F (RGS14 mutant)
Subunits: heterotrimer (Galpha subunit, GDP-bound inactive, GTP-bound active and betagamma dimer)

Baker, S.A.; Martemyanov, K.A.; Shavkunov, A.S.; Arshavsky, V.Y. Kinetic mechanism of RGS9-1 potentiation by R9AP (2006), Biochemistry, 45, 10690-10697.
Organisms: Bos taurus
Natural substrates and products: GTP + H2O -> GDP + phosphate
Activators (+): RGS9-1 protein (short splice variant of RGS9, in complex with type 5 G protein beta-subunit Gbeta5L, regulated by the membrane anchor R9AP)
KM: 0.0036 mM for GTP (illuminated uROS is used as source of photoexited rhodopsin required for transducin activation); 0.0079 mM for GTP (illuminated V8-uROS is used as source of photoexited rhodopsin required for transducin activation)
Source tissue: retinal rod (rod outer segment)
Subunits: heterotrimer (Galpha subunit, GDP-bound inactive, GTP-bound active and betagamma dimer)
pH optimum: 7.8 (activity assay)
Temperature range: 22-24 °C (activity assay)

Siderovski, D.P.; Willard, F.S. The GAPs, GEFs, and GDIs of heterotrimeric G-protein alpha subunits (2005), Int. J. Biol. Sci., 1, 51-66.
Organisms: Aspergillus nidulans, Caenorhabditis elegans, Homo sapiens, Saccharomyces cerevisiae
Natural substrates and products: GTP + H2O -> GDP + phosphate [Homo sapiens, Saccharomyces cerevisiae, Aspergillus nidulans, Caenorhabditis elegans]
Activators (+): Axin protein (member of RA or E subfamily of RGS protein superfamily, RGS: regulator of G-protein signaling) [Homo sapiens]; Axin2 protein (member of RA or E subfamily of RGS protein superfamily, RGS: regulator of G-protein signaling) [Homo sapiens]; D-AKAP2 protein [Homo sapiens]; EGL-10 protein (egg-laying defective protein 10) [Caenorhabditis elegans]; FlbA protein [Aspergillus nidulans]; GRK1 protein (member of GRK or G subfamily of RGS protein superfamily, RGS: regulator of G-protein signaling) [Homo sapiens]; GRK2 protein (member of GRK or G subfamily of RGS protein superfamily, RGS: regulator of G-protein signaling) [Homo sapiens]; GRK3 protein (member of GRK or G subfamily of RGS protein superfamily, RGS: regulator of G-protein signaling) [Homo sapiens]; GRK4 protein (member of GRK or G subfamily of RGS protein superfamily, RGS: regulator of G-protein signaling) [Homo sapiens]; GRK5 protein (member of GRK or G subfamily of RGS protein superfamily, RGS: regulator of G-protein signaling) [Homo sapiens]; GRK6 protein (member of GRK or G subfamily of RGS protein superfamily, RGS: regulator of G-protein signaling) [Homo sapiens]; GRK7 protein (member of GRK or G subfamily of RGS protein superfamily, RGS: regulator of G-protein signaling) [Homo sapiens]; LARG protein (member of GEF or F subfamily of RGS protein superfamily, RGS: regulator of G-protein signaling) [Homo sapiens]; p115-RhoGEF protein (member of GEF or F subfamily of RGS protein superfamily, RGS: regulator of G-protein signaling) [Homo sapiens]; PDZ-RhoGEF protein (member of GEF or F subfamily of RGS protein superfamily, RGS: regulator of G-protein signaling) [Homo sapiens]; RGS1 protein (human B-lymphocyte, member of R4 or B subfamily of RGS protein superfamily, RGS: regulator of G-protein signaling) [Homo sapiens]; RGS10 protein (member of R12 or D subfamily of RGS protein superfamily, RGS: regulator of G-protein signaling) [Homo sapiens]; RGS11 protein (member of R7 or C subfamily of RGS protein superfamily, RGS: regulator of G-protein signaling) [Homo sapiens]; RGS12 protein (member of R12 or D subfamily of RGS protein superfamily, RGS: regulator of G-protein signaling) [Homo sapiens]; RGS13 protein (member of R4 or B subfamily of RGS protein superfamily, RGS: regulator of G-protein signaling) [Homo sapiens]; RGS14 protein (member of R12 or D subfamily of RGS protein superfamily, RGS: regulator of G-protein signaling) [Homo sapiens]; RGS16 protein (member of R4 or B subfamily of RGS protein superfamily, RGS: regulator of G-protein signaling) [Homo sapiens]; RGS17 protein (member of RZ or A subfamily of RGS protein superfamily, RGS: regulator of G-protein signaling) [Homo sapiens]; RGS18 protein (member of R4 or B subfamily of RGS protein superfamily, RGS: regulator of G-protein signaling) [Homo sapiens]; RGS19 protein (member of RZ or A subfamily of RGS protein superfamily, RGS: regulator of G-protein signaling) [Homo sapiens]; RGS2 protein (human T-lymphocyte, member of R4 or B subfamily of RGS protein superfamily, RGS: regulator of G-protein signaling) [Homo sapiens]; RGS20 protein (member of RZ or A subfamily of RGS protein superfamily, RGS: regulator of G-protein signaling) [Homo sapiens]; RGS21 protein (member of R4 or B subfamily of RGS protein superfamily, RGS: regulator of G-protein signaling) [Homo sapiens]; RGS22 protein [Homo sapiens]; RGS3 protein (member of R4 or B subfamily of RGS protein superfamily, RGS: regulator of G-protein signaling) [Homo sapiens]; RGS4 protein (member of R4 or B subfamily of RGS protein superfamily, RGS: regulator of G-protein signaling) [Homo sapiens]; RGS5 protein (member of R4 or B subfamily of RGS protein superfamily, RGS: regulator of G-protein signaling) [Homo sapiens]; RGS6 protein (member of R7 or C subfamily of RGS protein superfamily, RGS: regulator of G-protein signaling) [Homo sapiens]; RGS7 protein (member of R7 or C subfamily of RGS protein superfamily, RGS: regulator of G-protein signaling) [Homo sapiens]
Activators (+): RGS8 protein (member of R4 or B subfamily of RGS protein superfamily, RGS: regulator of G-protein signaling) [Homo sapiens]; RGS9 protein (member of R7 or C subfamily of RGS protein superfamily, RGS: regulator of G-protein signaling) [Homo sapiens]; SNX13 protein (member of SNX or H subfamily of RGS protein superfamily, RGS: regulator of G-protein signaling) [Homo sapiens]; SNX14 protein (member of SNX or H subfamily of RGS protein superfamily, RGS: regulator of G-protein signaling) [Homo sapiens]; SNX25 protein (member of SNX or H subfamily of RGS protein superfamily, RGS: regulator of G-protein signaling) [Homo sapiens]; Sst2 protein (Sst2: supersensitivity to pheromone-2) [Saccharomyces cerevisiae]
Subunits: heterotrimer (Galpha subunit, GDP-bound inactive, GTP-bound active and betagamma dimer) [Homo sapiens, Saccharomyces cerevisiae, Aspergillus nidulans, Caenorhabditis elegans]

Enzyme: EC 3.6.5.1: heterotrimeric G-protein GTPase.
Class: Hydrolases > Acting on acid anhydrides > Acting on GTP to facilitate cellular and subcellular movement
Synonyms: cone transducin, EC 3.6.1.46, EF-2, EF-G, elongation factor 2, G alpha i2, G alpha q, G alpha11, G alphaQ, G betagamma, G12, G13, Galpha protein, Galpha-subunit, Galpha16, Galphai1, Galphai3, Galphao, GI, GmGalpha protein, GPA1, Gq, Gs alpha, GTP phosphohydrolase, GTPase, guanosine 5'-triphosphatase, guanosine triphosphatase, heterotrimeric G protein, heterotrimeric G protein alpha subunit, heterotrimeric G protein family, heterotrimeric G protein Gsalpha, heterotrimeric G-protein, heterotrimeric G-protein GTPase, heterotrimeric GTPase, phosphatase, guanosine tri-, photoreceptor-specific G protein, Rab1, Rab1 GTPase, Rab1a, ribosomal GTPase, SsEF-2, transducin, transducin GTPase
KEGG pathways: Purine metabolism
Natochin 1997, Protein: transducin GTPase activity
Ueda 1990, Protein: Go: a G protein with unknown function [Bos taurus]; transducin GTPase activity [Homo sapiens]; Gi: the G protein that mediates inhibition of adenylate cyclase [Sus scrofa]
Kikkawa 1990, Protein: Go and Gs
Shinozawa 1980, Protein: GTPase that functions as a component of the rhodopsin-linked, light-activated phosphodiesterase system
Ueda 1994, Protein: Goalpha [Bos taurus]; Gsalpha [Oryctolagus cuniculus]
Bondarenko 1997, Protein: alpha subunit of transducin [Lithobates catesbeianus, Lithobates grylio]
Ming 1998, Protein: taste-specific G protein, gustducin
Arshavsky 1994, Protein: photoreceptor G protein transducin
Rouot 1987, Protein: Go: a G protein with unknown function [Bos taurus]
Wise 1997, Protein: Gi1alpha, Gi2alpha anf Gi3alpha
Berstein 1992, Protein: a mixture of trimeric Gq and G11, referred to as Gq/11
Antonny 1993, Protein: alpha-subunit of transducin
Tsai 1987, Protein: Goalpha
Tesmer 1997, Protein: Gialpha1 [Rattus norvegicus, Rattus norvegicus Gialpha1]
Seo 2003, Protein: recombinant protein expressed in Escherichia coli
Hooks 2003, Protein: recombinant protein expressed in baculovirus/Sf9 system, reconstituted in vesicles
Traver 2004, Names used: GTP phosphohydrolase; heterotrimeric G-protein GTPase
Baker 2006, Names used: GTP phosphohydrolase; heterotrimeric G-protein GTPase; photoreceptor-specific G protein; transducin
Siderovski 2005, Protein: Aspergillus Emericella nidulans [Aspergillus nidulans]
Siderovski 2005, Names used: GTP phosphohydrolase [Homo sapiens, Saccharomyces cerevisiae, Aspergillus nidulans, Caenorhabditis elegans]; heterotrimeric G-protein GTPase [Homo sapiens, Saccharomyces cerevisiae, Aspergillus nidulans, Caenorhabditis elegans]